Regulator: MSX1
Type: protein
Organism: Homo sapiens
Identifier: P28360
Protein name: Homeobox protein MSX-1

Targets:
1. MSX1 down-regulates the activity of DLX2 by binding. PMID 9111364
2. MSX1 down-regulates the activity of DLX5 by binding. PMID 9111364
3. MSX1 down-regulates the activity of LHX2 by binding. PMID 9697309
4. MSX1 down-regulates the activity of TBP by binding. PMID 8700832
5. MSX1 represses the expression of MYOD1 by transcriptional regulation (indirect). PMID 15192231